Kinetic measurements of one enzymatic reaction
Bacteriophage T4: DNA-directed DNA polymerase (EC 2.7.7.7), 43 (P04415). Source: Functional Consequences and Exonuclease Kinetic Parameters of Point Mutations in Bacteriophage T4 DNA Polymerase (PMID 8987997).
  forward direction; rate law Michaelis-Menten; recombinant; pH 8.8, 30 °C; concentration(DNA) 6e-07 M, Km(DNA) 4e-07 M, kcat 0.16 s^-1
  forward direction
Helicobacter pylori: exodeoxyribonuclease III (EC 3.1.11.2).
  forward direction; rate law Michaelis-Menten; recombinant; pH 8, 30 °C; kcat/Km(DNA) 2.067e+07 M^-1 s^-1, Km(DNA) 1.5e-08 ± 2.2e-09 M, concentration(DNA) 6e-09 to 6e-06 M, concentration(unknown compound) 2e-10 M, kcat 0.3083 s^-1
  forward direction; rate law Michaelis-Menten; recombinant; pH 8, 30 °C; concentration(unknown compound) 2e-10 M, kcat/Km(DNA) 7.267e+05 M^-1 s^-1, concentration(DNA) 6e-09 to 6e-06 M, kcat 0.1467 s^-1, Km(DNA) 2.02e-07 ± 1e-07 M
  forward direction; rate law Michaelis-Menten; recombinant; pH 8, 30 °C; kcat/Km(DNA) 9e+04 M^-1 s^-1, concentration(unknown compound) 2e-10 M, concentration(DNA) 6e-09 to 6e-06 M, Km(DNA) 4e-08 ± 1.4e-08 M, kcat 0.003667 s^-1
  forward direction; rate law Michaelis-Menten; recombinant; pH 8, 30 °C; Km(DNA) 6.8e-06 ± 1e-06 M, kcat/Km(DNA) 2.25e+06 M^-1 s^-1, concentration(unknown compound) 2e-10 M, concentration(DNA) 6e-09 to 6e-06 M, kcat 15.33 ± 2.333 s^-1

Reaction: H2O + DNA <-> Deoxynucleoside 5'-phosphate + DNA (SABIO-RK)